arginine deiminase (arcA, PA5171)

Organism: Pseudomonas aeruginosa PAO1
Location: Cytoplasmic
General function: arginine deiminase pathway, arginine catabolic process
Specific function: arginine deiminase activity, hydrolase activity, acting on carbon-nitrogen (but not peptide) bonds, in linear amidines

Reactions:
L-arginine + H2O => ammonium + L-citrulline

Gene Ontology:
Component: cytoplasm
Function: arginine deiminase activity; hydrolase activity, acting on carbon-nitrogen (but not peptide) bonds, in linear amidines
Process: arginine deiminase pathway; arginine catabolic process